Organism: Homo sapiens

Complexes listed under this subunit:
- Class II MHC: HLA-DOB, [this subunit] [SIGNOR]
- Class II MHC: [this subunit], HLA-DMB [SIGNOR]
- Class II MHC: HLA-DQB2, [this subunit] [SIGNOR]
- Class II MHC: HLA-DQB1, [this subunit] [SIGNOR]
- Class II MHC: HLA-DRB4, [this subunit] [SIGNOR]
- Class II MHC: [this subunit], HLA-DRB3 [SIGNOR]
- Class II MHC: [this subunit], HLA-DRB5 [SIGNOR]
- Class II MHC: HLA-DPB1 x2, [this subunit] x2 [PDB, SIGNOR; PDB:4p5k, PDB:3lqz, PDB:4p57, PDB:4p5m, PDB:4p4r]

Subunit: HLA-DPA1